MNXR101790: reaction in the MetaNetX namespace

Reaction: 15 CO2 + Methoxy meroacid ACP + 30 NADP(+) + 14 acyl carrier protein + 16 H2O = hexacosanoate + 15 carboxyacetyl-[acyl-carrier protein] + 30 NADPH
Not balanced or not checked.
Compounds:
- CO2 (MNXM13; chebi:16526), CO2, charge 0, SMILES O=C=O
- Methoxy meroacid ACP (MNXM5821; biggM:mmeroacidACP)
- NADP(+) (MNXM5; chebi:58349), C21H25N7O17P3, charge -3, SMILES NC(=O)C1=CC=C[N+]([C@@H]2O[C@H](COP(=O)([O-])OP(=O)([O-])OC[C@H]3O[C@@H](N4C=NC5=C4N=CN=C5N)[C@H](OP(=O)([O-])[O-])[C@@H]3O)[C@@H](O)[C@H]2O)=C1
- acyl carrier protein (named as in the source reaction)
- H2O (WATER; mnx:WATER), H2O, charge 0, SMILES [H]O[H]
- hexacosanoate (MNXM1833; chebi:31013), C26H51O2, charge -1, SMILES CCCCCCCCCCCCCCCCCCCCCCCCCC(=O)[O-]
- carboxyacetyl-[acyl-carrier protein] (MNXM731937; chebi:17330), C3H3O3S*, charge 0, SMILES [*]SC(=O)CC(=O)O
- NADPH (MNXM738702; chebi:57783), C21H26N7O17P3, charge -4, SMILES NC(=O)C1=CN([C@@H]2O[C@H](COP(=O)([O-])OP(=O)([O-])OC[C@H]3O[C@@H](N4C=NC5=C4N=CN=C5N)[C@H](OP(=O)([O-])[O-])[C@@H]3O)[C@@H](O)[C@H]2O)C=CC1

The same reaction in each source database:
- BiGG MYCSacp56: 14 Acyl carrier protein + 15 CO2 CO2 + 16 H2O H2O + 30 Nicotinamide adenine dinucleotide phosphate + Methoxy meroacid ACP = 42 H+ + 15 Malonyl-[acyl-carrier protein] + 30 Nicotinamide adenine dinucleotide phosphate - reduced + Hexacosanoate  n C260  C26H51O2
